Organism: Xanthomonas oryzae pv. oryzae (strain MAFF 311018)

Sub-pathway: quinolinate from L-kynurenine
Step 1 of 3: Kynurenine 3-monooxygenase, gene kmo (XOO2306), UniProt Q2P316, EC 1.14.13.9
  L-kynurenine + NADPH + O2 + H(+) = 3-hydroxy-L-kynurenine + NADP(+) + H2O [RHEA:20545]
  Cofactors: FAD
  Function: Catalyzes the hydroxylation of L-kynurenine (L-Kyn) to form 3-hydroxy-L-kynurenine (L-3OHKyn). Required for synthesis of quinolinic acid.
  Evidence for the pathway: by sequence model
Step 2 of 3: Kynureninase, gene kynU (XOO2305), UniProt Q2P317, EC 3.7.1.3
  L-kynurenine + H2O = anthranilate + L-alanine + H(+) [RHEA:16813]
  3-hydroxy-L-kynurenine + H2O = 3-hydroxyanthranilate + L-alanine + H(+) [RHEA:25143]
  Cofactors: pyridoxal 5'-phosphate
  Function: Catalyzes the cleavage of L-kynurenine (L-Kyn) and L-3-hydroxykynurenine (L-3OHKyn) into anthranilic acid (AA) and 3-hydroxyanthranilic acid (3-OHAA), respectively.
  Evidence for the pathway: by sequence model
Step 3 of 3: 3-hydroxyanthranilate 3,4-dioxygenase, gene nbaC (XOO2302), UniProt Q2P320, EC 1.13.11.6
  3-hydroxyanthranilate + O2 = (2Z,4Z)-2-amino-3-carboxymuconate 6-semialdehyde [RHEA:17953]
  Cofactors: Fe(2+)
  Function: Catalyzes the oxidative ring opening of 3-hydroxyanthranilate to 2-amino-3-carboxymuconate semialdehyde, which spontaneously cyclizes to quinolinate.
  Evidence for the pathway: by sequence model

Pathway: NAD(+) biosynthesis (cofactor biosynthesis) in Xanthomonas oryzae pv. oryzae (strain MAFF 311018).
